Coenzyme A biosynthesis in Bacillus anthracis (strain A0248)

Class: Cofactor biosynthesis

Sub-pathway: CoA from (R)-pantothenate
Step 1 of 5: Type III pantothenate kinase, gene coaX (BAA_0078), UniProt C3P9L2, EC 2.7.1.33
  (R)-pantothenate + ATP = (R)-4'-phosphopantothenate + ADP + H(+) [RHEA:16373]
  Cofactors: NH4(+), K(+)
  Location: Cytoplasm
  Function: Catalyzes the phosphorylation of pantothenate (Pan), the first step in CoA biosynthesis.
  Evidence for the pathway: by sequence model
Step 4 of 5: Phosphopantetheine adenylyltransferase, gene coaD (BAA_4161), UniProt C3P6T7, EC 2.7.7.3
  (R)-4'-phosphopantetheine + ATP + H(+) = 3'-dephospho-CoA + diphosphate [RHEA:19801]
  Cofactors: Mg(2+)
  Location: Cytoplasm
  Function: Reversibly transfers an adenylyl group from ATP to 4'-phosphopantetheine, yielding dephospho-CoA (dPCoA) and pyrophosphate.
  Evidence for the pathway: by sequence model
